Organism: Drosophila melanogaster

Ligands in cell-cell communication lists:
1. Krn: listed by FlyPhoneDB, FlyPhoneDB2; [this receptor] signaling pathway; high rank; annotation
2. aos (Protein giant-lens): listed by FlyPhoneDB, FlyPhoneDB2; [this receptor] signaling pathway; high rank; annotation
3. grk (Protein gurken): listed by FlyPhoneDB, FlyPhoneDB2; [this receptor] signaling pathway; high rank; annotation
4. spi (Protein spitz): listed by FlyPhoneDB, FlyPhoneDB2; [this receptor] signaling pathway; high rank; annotation
5. vn (Protein vein): listed by FlyPhoneDB, FlyPhoneDB2; [this receptor] signaling pathway; high rank; annotation
6. BthD (Selenoprotein BthD): listed by FlyPhoneDB2; other; low rank; prediction
7. CG45012: listed by FlyPhoneDB2; other; moderate rank; prediction
8. Cam (Calmodulin): listed by FlyPhoneDB2; other; moderate rank; prediction
9. PGRP-SA (Peptidoglycan-recognition protein SA): listed by FlyPhoneDB2; other; low rank; prediction
10. Sema2a (Semaphorin-2A): listed by FlyPhoneDB2; other; moderate rank; prediction
11. Sema2b: listed by FlyPhoneDB2; other; moderate rank; prediction
12. tfc: listed by FlyPhoneDB2; other; moderate rank; prediction
13. wg (Protein wingless): listed by FlyPhoneDB2; other; moderate rank; prediction

Receptor: Egfr
Protein name: Epidermal growth factor receptor